m-trifluoromethyl-diphenyl diselenide
Rattus norvegicus, Comparative Toxicogenomics Database, MeSH C546861

Interactions in context:
- m-trifluoromethyl-diphenyl diselenide inhibits the reaction [2-nitropropane results in decreased activity of CAT protein] (PMID 18818063)
